Organism: Homo sapiens

Regulation collected from pathway and interaction resources:
KLK2 (Kallikrein-2) acts on [this gene product] [HPRD, HPRD-phos; PMID 10411640]
PRKCA (Protein kinase C alpha type) acts on [this gene product] [HPRD, PhosphoPoint; PMID 12399526]
Cleavage at His124 by KLK2 [HPRD; PMID 10411640]
Cleavage at Arg165 by KLK2 [HPRD; PMID 10411640]
Cleavage at Arg245 by KLK2 [HPRD; PMID 10411640]
Cleavage at Arg292 by KLK2 [HPRD; PMID 10411640]
Cleavage at Arg391 by KLK2 [HPRD; PMID 10411640]
Cleavage at Arg477 by KLK2 [HPRD; PMID 10411640]
Cleavage at Arg545 by KLK2 [HPRD; PMID 10411640]
Binding partners, no direction known: SEMG1 [BioGRID, HPRD, SPIKE; PMID 9523691, 16713569]

Intercellular roles and location: ecm, extracellular, intracellular, secreted

Target: SEMG2
Identifier: Q02383
Protein name: Semenogelin-2